# phloroglucinol synthase
EC 2.3.1.253
Class: Transferases > Acyltransferases > Transferring groups other than aminoacyl groups
Systematic name: malonyl-CoA:malonyl-CoA malonyltransferase (decarboxylating, phloroglucinol-forming)
Also called: phlD (gene name)

Reaction
  3 malonyl-CoA = phloroglucinol + 3 CO2 + 3 CoA

Reactions in KEGG
  3 Malonyl-CoA <=> Phloroglucinol + 3 CoA + 3 CO2 (R10967)

Substrates
  malonyl-CoA

Products
  phloroglucinol; CO2; CoA

Comment
  The enzyme, characterized from the bacterium Pseudomonas protegens Pf-5, is a type III polyketide synthase. The mechanism involves the cyclization of an activated 3,5-dioxoheptanedioate intermediate. The enzyme exhibits broad substrate specificity, and can accept C4-C12 aliphatic acyl-CoAs and phenylacetyl-CoA as the starter molecules, forming 6-(polyoxoalkyl)-alpha-pyrones by sequential condensation with malonyl-CoA.

Orthologs
  phloroglucinol synthase (phlD, K15431)

History
  EC 2.3.1.253 created 2016

References
  Achkar J et al. Biosynthesis of phloroglucinol. J Am Chem Soc 127:5332-3 (2005) PMID:15826166
  Zha W et al. Characterization of the substrate specificity of PhlD, a type III polyketide synthase from Pseudomonas fluorescens. J Biol Chem 281:32036-47 (2006) PMID:16931521
